# OSTEOGENESIS IMPERFECTA, TYPE XIV
Organism: Homo sapiens
Source: DisGeNet, disease

Members (2):
- TMEM38B, WNT1